MNXR155798: Excretion of dehydro-gliclazide into hepatic vein

Reaction: Dehydro-gliclazide [side 1] = Dehydro-gliclazide [side 2]
Mass and charge balanced. Transport between compartments.
Compounds:
- Dehydro-gliclazide (MNXM744689; biggM:dhglz), C15H19N3O3S, charge 0, SMILES CC1=CC=C(S(=O)(=O)NC(=O)NN2CC3C=CCC3C2)C=C1

The same reaction in each source database:
- BiGG DHGLZtev (Excretion of dehydro-gliclazide into hepatic vein): Dehydro-gliclazide [extracellular] = Dehydro-gliclazide [cytosol]
- BiGG EX_dhglz_e (Exchange reaction for dehydro-gliclazide in hepatic vein): Dehydro-gliclazide [model boundary] = Dehydro-gliclazide [extracellular]
- VMH DHGLZtev: dehydro-gliclazide [cytosol] => dehydro-gliclazide [extracellular]
